ENOSF1 (Homo sapiens): relations recorded in Comparative Toxicogenomics Database
Gene-to-gene relations here were derived automatically, often by joining two papers through a shared chemical. They need not mean that one gene acts on the other.

ENOSF1 has its expression controlled by NOG [PMID 27188386].
ENOSF1 is affected by Bisphenol B [PMID 34186270]; Enterolactone [PMID 19167446]; Resveratrol [PMID 23557933]; acrolein [PMID 32699268, 32845096]; acrylamide [PMID 32763439]; aflatoxin B1 [PMID 20106945]; all-trans-retinoic acid [PMID 12875902, 23724009]; alpha-pinene [PMID 32699268]; benzo[a]pyrene [PMID 27901495, 30157460]; bisphenol F [PMID 34186270]; calcitriol [PMID 12875902]; chloroacetaldehyde [PMID 25596134]; cidofovir anhydrous [PMID 25596134]; cisplatin [PMID 25596134]; cobalt dichloride [PMID 19320972, 19376846]; coumestrol [PMID 19167446]; cyclosporin A [PMID 25562108, 25596134]; dioxygen [PMID 25596134]; dorsomorphin [PMID 27188386]; doxorubicin [PMID 29803840]; ethyl methanesulfonate [PMID 23649840]; ifosfamide [PMID 25596134]; manumycin A [PMID 18357371]; menadione [PMID 20044591]; methylmercury chloride [PMID 28001369].
ENOSF1 is affected by ozone [PMID 32699268, 32845096]; paracetamol [PMID 25704631, 29067470]; quercetin [PMID 21632981]; silicon dioxide [PMID 25351596]; sunitinib [PMID 31533062]; temozolomide [PMID 31758290]; trichostatin A [PMID 24935251, 26272509, 27188386]; tunicamycin [PMID 29453283]; urethane [PMID 28818685]; valproic acid [PMID 23179753, 25979313, 26272509, 27188386, 28001369, 29154799]; volatile organic compound [PMID 32699268].